Relations of Homo sapiens MIR5681B in Comparative Toxicogenomics Database, through Pathway Commons

MIR5681B is affected by sodium arsenite [PMID 28972549].